Category: glypican
Organism: Homo sapiens
Source: Matrisome, functional category of intercellular communication
Parent category: ligand regulator

Members (6):
- , GPC1, GPC2, GPC3, GPC4, GPC5